Reaction: pyruvate (MNXM23) + (1R,6R)-6-hydroxy-2-succinyl-cyclohexa-2,4-diene-1-carboxylate (MNXM727528) = 5-enolpyruvoyl-6-hydroxy-2-succinyl-cyclohex-3-ene-1-carboxylate (MNXM730931)
Mass and charge balanced.
Compounds:
- pyruvate (MNXM23; chebi:15361), C3H3O3, charge -1, SMILES CC(=O)C(=O)[O-]
- (1R,6R)-6-hydroxy-2-succinyl-cyclohexa-2,4-diene-1-carboxylate (MNXM727528; chebi:58689), C11H10O6, charge -2, SMILES O=C([O-])CCC(=O)C1=CC=C[C@@H](O)[C@@H]1C(=O)[O-]
- 5-enolpyruvoyl-6-hydroxy-2-succinyl-cyclohex-3-ene-1-carboxylate (MNXM730931; chebi:58818), C14H13O9, charge -3, SMILES C=C(O[C@H]1C=C[C@H](C(=O)CCC(=O)[O-])[C@@H](C(=O)[O-])[C@@H]1O)C(=O)[O-]

The same reaction in each source database:
- KEGG: 2-Succinyl-5-enolpyruvyl-6-hydroxy-3-cyclohexene-1-carboxylate <=> (1R,6R)-6-Hydroxy-2-succinylcyclohexa-2,4-diene-1-carboxylate + Pyruvate
- MetaCyc: (1R,2S,5S,6S)-2-succinyl-5-enolpyruvyl-6-hydroxycyclohex-3-ene-1-carboxylate => (1R,6R)-6-hydroxy-2-succinylcyclohexa-2,4-diene-1-carboxylate + pyruvate
- Rhea: 5-enolpyruvoyl-6-hydroxy-2-succinyl-cyclohex-3-ene-1-carboxylate = (1R,6R)-6-hydroxy-2-succinyl-cyclohexa-2,4-diene-1-carboxylate + pyruvate
- ModelSEED: 2-Succinyl-5-enolpyruvyl-6-hydroxy-3-cyclohexene-1-carboxylate = Pyruvate + SHCHC

Names: 2-succinyl-6-hydroxy-2,4-cyclohexadiene-1-carboxylate synthase; 2-succinyl-6-hydroxy-2,4-cyclohexadiene-1-carboxylic acid synthase; 5-enolpyruvoyl-6-hydroxy-2-succinylcyclohex-3-ene-1-carboxylate pyruvate-lyase [(1R,6R)-6-hydroxy-2-succinylcyclohexa-2,4-diene-1-carboxylate-forming]; 6-hydroxy-2-succinylcyclohexa-2,4-diene-1-carboxylate synthase; MenH; R08166; SHCHC synthase; YfbB; RXN-9310.d
EC numbers: 4.2.99.20 (2-succinyl-6-hydroxy-2,4-cyclohexadiene-1-carboxylate synthase)
Source identifiers: KEGG R08166, MetaCyc RXN-9310, Rhea 25597, ModelSEED rxn11703, ModelSEED rxn25492
MetaNetX MNXR150168
